NDUFAF8 (Homo sapiens): relations recorded in Comparative Toxicogenomics Database
Pathway Commons computed the links between genes from records about chemicals. Many just mean that two genes share a chemical or a treatment in the cited papers.

NDUFAF8 has its expression controlled by INS [PMID 28628672]; NOG [PMID 27188386]; PIK3CA [PMID 20453058].
NDUFAF8 has its state changed by AQP7 [PMID 11972053, 32406909]; AQP9 [PMID 11972053, 19341753, 32406909]; AS3MT [PMID 28537708, 32406909]; CTSL [PMID 23968587, 32406909]; GSTO1 [PMID 16930657, 32406909]; PNP [PMID 12928150, 19248796, 32406909]; SLCO1B1 [PMID 16479312, 32406909].
NDUFAF8 is affected by 3-isobutyl-1-methyl-7H-xanthine [PMID 28628672]; FR900359 [PMID 37730182]; Lactic Acid [PMID 30851411]; acrolein [PMID 32699268]; aflatoxin B1 [PMID 27153756]; alpha-pinene [PMID 32699268]; arsenite(3-) [PMID 32406909]; bisphenol A [PMID 25047013, 25181051, 31601247, 32145629, 33221593]; bisphenol F [PMID 28628672]; carbamazepine [PMID 25979313]; cyclosporin A [PMID 25562108]; dexamethasone [PMID 28628672]; dicrotophos [PMID 28302478]; dioxygen [PMID 26516004]; dorsomorphin [PMID 27188386]; doxorubicin [PMID 25529476, 29803840]; indometacin [PMID 28628672]; ozone [PMID 32699268]; phenylmercury acetate [PMID 26272509, 27188386]; sodium arsenite [PMID 34032870]; urethane [PMID 28818685]; valproic acid [PMID 23179753, 29154799]; volatile organic compound [PMID 32699268].
NDUFAF8 is in a complex with G3BP1.